EC 6.2.1.13: acetate-CoA ligase (ADP-forming) (BRENDA) (part 1 of 3)
Reaction: ATP + acetate + CoA = ADP + phosphate + acetyl-CoA
Class: Ligases > Forming carbon-sulfur bonds > Acid-thiol ligases
Synonyms: ACS, Acetyl-CoA synthetase (ADP-forming), Synthetase, acetyl coenzyme A (adenosine diphosphate-forming), Acetyl-CoA synthetase, acetyl-coenzyme A synthetase (ADP-forming), ADP-forming acetyl-CoA synthetase, ADP-ACS, ACD, ACS1, ACS2, acetyl-coenzyme A synthetase, acetate:coenzyme A ligase (ADP-forming), PF1787, PF1540, TK0944/TK0943 protein, ADP-forming acetyl-CoA synthetase isoenzyme I, ADP acetyl-coenzyme A synthetase, EhACD, ADP-forming acetyl-coenzyme A synthetase, acetate:CoA ligase [ADP-forming], ADP-forming acyl coenzyme A synthetase, ADP-forming acyl-CoA synthetase, ACS III
BRENDA pathways: acetyl CoA biosynthesis; citric acid cycle; methylaspartate cycle
KEGG pathways: Biosynthesis of secondary metabolites; Glycolysis / Gluconeogenesis; Microbial metabolism in diverse environments; Propanoate metabolism; Pyruvate metabolism
MetaCyc pathways: TCA cycle I (prokaryotic); TCA cycle II (plants and fungi); TCA cycle III (animals); TCA cycle V (2-oxoglutarate synthase); TCA cycle VIII (Chlamydia); acetate and ATP formation from acetyl-CoA II; anaerobic energy metabolism (invertebrates, mitochondrial); incomplete reductive TCA cycle; methoxylated aromatic compound degradation II; methylaspartate cycle; pyruvate fermentation to acetate III; pyruvate fermentation to acetate V; pyruvate fermentation to acetate VI; reductive TCA cycle I; reductive TCA cycle II

Protein in Entamoeba histolytica: studied in [Reeves 1977]; Q9NAT4 [Pineda 2016a, Pineda 2016b]; EHI_178960 (C4LUV9) [Jones 2014]; EHI_178960 (C4LUV9), Q9NAT4 [Jones 2017]
Reaction and mechanism in Entamoeba histolytica: ATP + acetate + CoA = ADP + phosphate + acetyl-CoA (the enzyme uses a four-step reaction mechanism including an additional phosphoryl transfer step, the important His252, located in the beta subunit, is invovled) [Jones 2017]
Natural substrates and products in Entamoeba histolytica: ADP + phosphate + acetyl-CoA -> ? (enzyme catalyzes acetate formation and ATP generation during fermentation of pyruvate to acetate) [Reeves 1977]; ADP + phosphate + acetyl-CoA -> ? (energy-conserving pyruvate-to-acetate pathway) [Reeves 1977]; ADP + phosphate + acetyl-CoA <=> ATP + acetate + CoA [Pineda 2016a, Pineda 2016b, Jones 2017]; ATP + acetate + CoA <=> ADP + phosphate + acetyl-CoA [Pineda 2016a, Pineda 2016b, Jones 2017]; ADP + phosphate + acetyl-CoA <=> ATP + acetate + CoA (the specific activity in the acetate-forming direction is approximately half that observed in the acetyl-CoA-forming direction) [Jones 2014]; ATP + acetate + CoA <=> ADP + phosphate + acetyl-CoA (preferred direction of reaction) [Jones 2014]; ADP-forming acetyl-CoA synthetase (ACD) catalyzes the interconversion of acetyl-CoA and acetate [Jones 2017]
Substrates and products in Entamoeba histolytica: ADP + phosphate + acetyl-CoA -> ATP + acetate + CoA [Reeves 1977]; ATP + n-butyrate + CoA -> ADP + phosphate + n-butyryl-CoA (s.o.) [Reeves 1977]; ATP + n-butyrate + CoA -> ADP + phosphate + n-butyryl-CoA (3% of the activity relative to acetate) [Reeves 1977]; ATP + propionate + CoA -> ADP + phosphate + propionyl-CoA (at 47% of the activity relative to acetate) [Reeves 1977]; GDP + phosphate + acetyl-CoA -> GTP + acetate + CoA [Reeves 1977]; IDP + phosphate + acetyl-CoA -> ITP + acetate + CoA [Reeves 1977]; metabolites of both reaction directions are determined by gas chromatography [Pineda 2016a, Pineda 2016b]; ADP + phosphate + acetyl-CoA <=> ATP + acetate + CoA (100% activity) [Jones 2014]; ADP + phosphate + isobutyryl-CoA <=> ATP + isobutyrate + CoA (less than 1% activity compared to acetyl-CoA) [Jones 2014]; ADP + phosphate + isovaleryl-CoA <=> ATP + isovalerate + CoA (less than 1% activity compared to acetyl-CoA) [Jones 2014]; ADP + phosphate + propionyl-CoA <=> ATP + propionate + CoA (16% activity compared to acetyl-CoA) [Jones 2014]; ATP + acetate + CoA <=> ADP + phosphate + acetyl-CoA (100% activity) [Jones 2014]; ATP + butyrate + CoA <=> ADP + phosphate + butyryl-CoA (5.6% activity compared to acetate) [Jones 2014]; ATP + heptanoate + CoA <=> ADP + phosphate + heptanoyl-CoA (less than 4% activity compared to acetate) [Jones 2014]; ATP + hexanoate + CoA <=> ADP + phosphate + hexanoyl-CoA (less than 4% activity compared to acetate) [Jones 2014]; ATP + isobutyrate + CoA <=> ADP + phosphate + isobutyryl-CoA (less than 4% activity compared to acetate) [Jones 2014]; ATP + isovalerate + CoA <=> ADP + phosphate + isovaleryl-CoA (less than 4% activity compared to acetate) [Jones 2014]; ATP + octanoate + CoA <=> ADP + phosphate + octanoyl-CoA (less than 4% activity compared to acetate) [Jones 2014]; ATP + phenylacetate + CoA <=> ADP + phosphate + phenylacetyl-CoA (less than 4% activity compared to acetate) [Jones 2014]; ATP + propionate + CoA <=> ADP + phosphate + propionyl-CoA (72% activity compared to acetate) [Jones 2014]; ATP + succinate + CoA <=> ADP + phosphate + succinyl-CoA (less than 4% activity compared to acetate) [Jones 2014]; ATP + valerate + CoA <=> ADP + phosphate + valeryl-CoA (less than 4% activity compared to acetate) [Jones 2014]; CDP + phosphate + acetyl-CoA <=> CTP + acetate + CoA (7% activity compared to ADP) [Jones 2014]; CTP + acetate + CoA <=> CDP + phosphate + acetyl-CoA (4.1% activity compared to ATP) [Jones 2014]
Substrates and products in Entamoeba histolytica: GDP + phosphate + acetyl-CoA <=> GTP + acetate + CoA (106% activity compared to ADP) [Jones 2014]; GTP + acetate + CoA <=> GDP + phosphate + acetyl-CoA (57% activity compared to ATP) [Jones 2014]; IDP + phosphate + acetyl-CoA <=> ITP + acetate + CoA (28% activity compared to ADP) [Jones 2014]; ITP + acetate + CoA <=> IDP + phosphate + acetyl-CoA (15% activity compared to ATP) [Jones 2014]; no activity with diphosphate, AMP, TDP, TTP, butyryl-CoA, succinyl-CoA, or phenylacetyl-CoA [Jones 2014]; UDP + phosphate + acetyl-CoA <=> UTP + acetate + CoA (2.8% activity compared to ADP) [Jones 2014]; UTP + acetate + CoA <=> UDP + phosphate + acetyl-CoA (1.6% activity compared to ATP) [Jones 2014]
Cofactors in Entamoeba histolytica: ATP [Pineda 2016a, Pineda 2016b, Jones 2014, Jones 2017]; ADP [Jones 2014, Jones 2017]; GDP [Jones 2014]; GTP [Jones 2014]
Metals and ions in Entamoeba histolytica: Mg2+ (required) [Pineda 2016a, Pineda 2016b, Jones 2017]; Co2+ (90% activity in the presence of 20 mM) [Jones 2014]; Mg2+ (100% activity in the presence of 20 mM) [Jones 2014]; Mn2+ (100% activity in the presence of 20 mM) [Jones 2014]
Inhibitors (-) in Entamoeba histolytica: ATP (inhibits the acetate-forming direction of the reaction) [Jones 2014]; Ca2+ (about 3% residual activity at 20 mM) [Jones 2014]; Cu2+ (about 15% residual activity at 20 mM) [Jones 2014]; D-glucose 6-phosphate [Jones 2014]; diphosphate (inhibits the acetate-forming direction of the reaction (64% residual activity at 10 mM)) [Jones 2014]; glyoxylate (32% residual activity at 10 mM) [Jones 2014]; NAD+ (47% residual activity at 10 mM) [Jones 2014]; Ni2+ (about 3% residual activity at 20 mM) [Jones 2014]; Zn2+ (about 5% residual activity at 20 mM) [Jones 2014]
IC50 in Entamoeba histolytica: 0.81 mM for ATP (at pH 7.3 and 37°C) [Jones 2014]; 0.83 mM for diphosphate (at pH 7.3 and 37°C) [Jones 2014]; 10 mM for D-glucose 6-phosphate (at pH 7.3 and 37°C) [Jones 2014]
KM in Entamoeba histolytica: Michaelis-Menten kinetics, the amoebal ACS displays hyperbolic kinetics for its substrates acetyl-CoA, Pi and ADP and its products acetate, ATP and CoA [Pineda 2016a, Pineda 2016b]; 0.13 mM for acetyl-CoA (at pH 7.0 and 37°C) [Pineda 2016a, Pineda 2016b]; 0.14 mM for acetyl-CoA (pH 7.0, 37°C, recombinant enzyme) [Pineda 2016a, Pineda 2016b]; 0.14 mM for acetyl-CoA (at pH 6.0 and 37°C) [Pineda 2016a, Pineda 2016b]; 0.2 mM for CoA (pH 6.0, 37°C, recombinant enzyme) [Pineda 2016a, Pineda 2016b]; 0.2 mM for CoA (at pH 7.0 and 37°C) [Pineda 2016a, Pineda 2016b]; 0.3 mM for ATP (pH 6.0, 37°C, recombinant enzyme) [Pineda 2016a, Pineda 2016b]; 0.3 mM for ATP (at pH 7.0 and 37°C) [Pineda 2016a, Pineda 2016b]; 0.4 mM for CoA (at pH 6.0 and 37°C) [Pineda 2016a, Pineda 2016b]; 0.6 mM for ATP (at pH 6.0 and 37°C) [Pineda 2016a, Pineda 2016b]; 0.8 mM for acetate (pH 6.0, 37°C, recombinant enzyme) [Pineda 2016a, Pineda 2016b]; 0.8 mM for acetate (at pH 7.0 and 37°C) [Pineda 2016a, Pineda 2016b]; 0.9 mM for ADP (at pH 7.0 and 37°C) [Pineda 2016a, Pineda 2016b]; 1.3 mM for acetate (at pH 6.0 and 37°C) [Pineda 2016a, Pineda 2016b]; 1.8 mM for phosphate (at pH 7.0 and 37°C) [Pineda 2016a, Pineda 2016b]; 1.9 mM for ADP (pH 7.0, 37°C, recombinant enzyme) [Pineda 2016a, Pineda 2016b]; 1.9 mM for ADP (at pH 6.0 and 37°C) [Pineda 2016a, Pineda 2016b]; 2.7 mM for phosphate (pH 7.0, 37°C, recombinant enzyme) [Pineda 2016a, Pineda 2016b]; 2.7 mM for phosphate (at pH 6.0 and 37°C) [Pineda 2016a, Pineda 2016b]; 0.032 mM for propionyl-CoA (at pH 7.3 and 37°C) [Jones 2014]; 0.04 mM for acetyl-CoA (at pH 7.3 and 37°C) [Jones 2014]; 0.2 mM for CoA (with acetate as cosubstrate, at pH 7.3 and 37°C) [Jones 2014]; 0.71 mM for ADP (with propionyl-CoA as cosubstrate, at pH 7.3 and 37°C) [Jones 2014]; 1.5 mM for phosphate (with propionyl-CoA as cosubstrate, at pH 7.3 and 37°C) [Jones 2014]; 1.6 mM for ADP (with acetyl-CoA as cosubstrate, at pH 7.3 and 37°C) [Jones 2014]; 1.6 mM for CoA (with propionate as cosubstrate, at pH 7.3 and 37°C) [Jones 2014]; 1.8 mM for phosphate (with acetyl-CoA as cosubstrate, at pH 7.3 and 37°C) [Jones 2014]; 1.9 mM for GDP (with acetyl-CoA as cosubstrate, at pH 7.3 and 37°C) [Jones 2014]; 7.2 mM for ATP (with propionate as cosubstrate, at pH 7.3 and 37°C) [Jones 2014]; 10 mM for GTP (with acetate as cosubstrate, at pH 7.3 and 37°C) [Jones 2014]; 12 mM for ATP (with acetate as cosubstrate, at pH 7.3 and 37°C) [Jones 2014]; 14 mM for acetate (at pH 7.3 and 37°C) [Jones 2014]
KM in Entamoeba histolytica: 29 mM for propionate (at pH 7.3 and 37°C) [Jones 2014]; 0.01 mM for acetyl-CoA (mutant enzyme H533A, pH and temperature not specified in the publication) [Jones 2017]; 0.011 mM for CoA (mutant enzyme H533D, pH and temperature not specified in the publication) [Jones 2017]; 0.011 mM for CoA (mutant enzyme H533Q, pH and temperature not specified in the publication) [Jones 2017]; 0.012 mM for acetyl-CoA (mutant enzyme H533E, pH and temperature not specified in the publication) [Jones 2017]; 0.015 mM for acetyl-CoA (mutant enzyme H533N, pH and temperature not specified in the publication) [Jones 2017]; 0.016 mM for acetyl-CoA (mutant enzyme H533R, pH and temperature not specified in the publication) [Jones 2017]; 0.019 mM for acetyl-CoA (mutant enzyme H533Q, pH and temperature not specified in the publication) [Jones 2017]; 0.027 mM for acetyl-CoA (mutant enzyme H533D, pH and temperature not specified in the publication) [Jones 2017]; 0.03 mM for acetyl-CoA (mutant enzyme H533K, pH and temperature not specified in the publication) [Jones 2017]; 0.043 mM for acetyl-CoA (wild type enzyme, pH and temperature not specified in the publication) [Jones 2017]; 0.07 mM for CoA (mutant enzyme H533A, pH and temperature not specified in the publication) [Jones 2017]; 0.08 mM for CoA (mutant enzyme H533N, pH and temperature not specified in the publication) [Jones 2017]; 0.1 mM for CoA (mutant enzyme H533R, pH and temperature not specified in the publication) [Jones 2017]; 0.13 mM for CoA (mutant enzyme H533K, pH and temperature not specified in the publication) [Jones 2017]; 0.15 mM for phosphate (mutant enzyme H533R, pH and temperature not specified in the publication) [Jones 2017]; 0.18 mM for phosphate (mutant enzyme H533E, pH and temperature not specified in the publication) [Jones 2017]; 0.2 mM for CoA (wild type enzyme, pH and temperature not specified in the publication) [Jones 2017]; 0.25 mM for phosphate (mutant enzyme H533D, pH and temperature not specified in the publication) [Jones 2017]; 0.26 mM for CoA (mutant enzyme H533E, pH and temperature not specified in the publication) [Jones 2017]; 0.31 mM for acetate (mutant enzyme H533D, pH and temperature not specified in the publication) [Jones 2017]; 0.4 mM for acetate (mutant enzyme H533E, pH and temperature not specified in the publication) [Jones 2017]; 0.41 mM for ADP (mutant enzyme H533A, pH and temperature not specified in the publication) [Jones 2017]; 0.55 mM for acetate (mutant enzyme H533Q, pH and temperature not specified in the publication) [Jones 2017]
KM in Entamoeba histolytica: 0.57 mM for ADP (mutant enzyme H533N, pH and temperature not specified in the publication) [Jones 2017]; 0.6 mM for ADP (mutant enzyme H533D, pH and temperature not specified in the publication) [Jones 2017]; 0.64 mM for ADP (mutant enzyme H533R, pH and temperature not specified in the publication) [Jones 2017]; 0.68 mM for acetate (mutant enzyme H533A, pH and temperature not specified in the publication) [Jones 2017]; 0.75 mM for phosphate (mutant enzyme H533A, pH and temperature not specified in the publication) [Jones 2017]; 0.76 mM for acetate (mutant enzyme H533N, pH and temperature not specified in the publication) [Jones 2017]; 0.84 mM for acetate (mutant enzyme H533K, pH and temperature not specified in the publication) [Jones 2017]; 0.86 mM for phosphate (mutant enzyme H533Q, pH and temperature not specified in the publication) [Jones 2017]; 0.94 mM for phosphate (mutant enzyme H533N, pH and temperature not specified in the publication) [Jones 2017]; 0.97 mM for ADP (mutant enzyme H533K, pH and temperature not specified in the publication) [Jones 2017]; 1.19 mM for ADP (mutant enzyme H533E, pH and temperature not specified in the publication) [Jones 2017]; 1.2 mM for ATP (mutant enzyme H533D, pH and temperature not specified in the publication) [Jones 2017]; 1.28 mM for ADP (mutant enzyme H533Q, pH and temperature not specified in the publication) [Jones 2017]; 1.56 mM for ADP (wild type enzyme, pH and temperature not specified in the publication) [Jones 2017]; 1.7 mM for ATP (mutant enzyme H533K, pH and temperature not specified in the publication) [Jones 2017]; 1.7 mM for acetate (mutant enzyme H533R, pH and temperature not specified in the publication) [Jones 2017]; 1.77 mM for phosphate (wild type enzyme, pH and temperature not specified in the publication) [Jones 2017]; 2.2 mM for ATP (mutant enzyme H533A, pH and temperature not specified in the publication) [Jones 2017]; 2.5 mM for ATP (mutant enzyme H533Q, pH and temperature not specified in the publication) [Jones 2017]; 2.5 mM for ATP (mutant enzyme H533R, pH and temperature not specified in the publication) [Jones 2017]; 3.25 mM for phosphate (mutant enzyme H533K, pH and temperature not specified in the publication) [Jones 2017]; 3.9 mM for ATP (mutant enzyme H533E, pH and temperature not specified in the publication) [Jones 2017]; 7.7 mM for ATP (mutant enzyme H533N, pH and temperature not specified in the publication) [Jones 2017]; 12 mM for ATP (wild type enzyme, pH and temperature not specified in the publication) [Jones 2017]
KM in Entamoeba histolytica: 14 mM for acetate (wild type enzyme, pH and temperature not specified in the publication) [Jones 2017]
kcat in Entamoeba histolytica: 34 s-1 for acetyl-CoA (pH 7.0, 37°C, recombinant enzyme) [Pineda 2016a, Pineda 2016b]; 34 s-1 for phosphate (pH 7.0, 37°C, recombinant enzyme) [Pineda 2016a, Pineda 2016b]; 34 s-1 for ADP (pH 7.0, 37°C, recombinant enzyme) [Pineda 2016a, Pineda 2016b]; 34 s-1 for acetyl-CoA (at pH 6.0 and 37°C) [Pineda 2016a, Pineda 2016b]; 35 s-1 for acetate (at pH 6.0 and 37°C) [Pineda 2016a, Pineda 2016b]; 46 s-1 for acetate (pH 6.0, 37°C, recombinant enzyme) [Pineda 2016a, Pineda 2016b]; 46 s-1 for ATP (pH 6.0, 37°C, recombinant enzyme) [Pineda 2016a, Pineda 2016b]; 46 s-1 for CoA (pH 6.0, 37°C, recombinant enzyme) [Pineda 2016a, Pineda 2016b]; 46 s-1 for acetate (at pH 7.0 and 37°C) [Pineda 2016a, Pineda 2016b]; 55 s-1 for acetyl-CoA (at pH 7.0 and 37°C) [Pineda 2016a, Pineda 2016b]; 18 s-1 for phosphate (with propionyl-CoA as cosubstrate, at pH 7.3 and 37°C) [Jones 2014]; 21 s-1 for propionyl-CoA (at pH 7.3 and 37°C) [Jones 2014]; 24 s-1 for ADP (with propionyl-CoA as cosubstrate, at pH 7.3 and 37°C) [Jones 2014]; 110 s-1 for acetyl-CoA (at pH 7.3 and 37°C) [Jones 2014]; 120 s-1 for phosphate (with acetyl-CoA as cosubstrate, at pH 7.3 and 37°C) [Jones 2014]; 140 s-1 for ADP (with acetyl-CoA as cosubstrate, at pH 7.3 and 37°C) [Jones 2014]; 170 s-1 for GDP (with acetyl-CoA as cosubstrate, at pH 7.3 and 37°C) [Jones 2014]; 180 s-1 for GTP (with acetate as cosubstrate, at pH 7.3 and 37°C) [Jones 2014]; 190 s-1 for propionate (at pH 7.3 and 37°C) [Jones 2014]; 220 s-1 for CoA (with acetate as cosubstrate, at pH 7.3 and 37°C) [Jones 2014]; 240 s-1 for acetate (at pH 7.3 and 37°C) [Jones 2014]; 240 s-1 for ATP (with propionate as cosubstrate, at pH 7.3 and 37°C) [Jones 2014]; 260 s-1 for CoA (with propionate as cosubstrate, at pH 7.3 and 37°C) [Jones 2014]; 320 s-1 for ATP (with acetate as cosubstrate, at pH 7.3 and 37°C) [Jones 2014]; 0.12 s-1 for acetyl-CoA (mutant enzyme H533E, pH and temperature not specified in the publication) [Jones 2017]; 0.18 s-1 for acetate (mutant enzyme H533D, pH and temperature not specified in the publication) [Jones 2017]; 0.22 s-1 for phosphate (mutant enzyme H533E, pH and temperature not specified in the publication) [Jones 2017]; 0.25 s-1 for ATP (mutant enzyme H533D, pH and temperature not specified in the publication) [Jones 2017]; 0.25 s-1 for CoA (mutant enzyme H533D, pH and temperature not specified in the publication) [Jones 2017]; 0.26 s-1 for acetate (mutant enzyme H533E, pH and temperature not specified in the publication) [Jones 2017]
kcat in Entamoeba histolytica: 0.27 s-1 for ADP (mutant enzyme H533E, pH and temperature not specified in the publication) [Jones 2017]; 0.27 s-1 for CoA (mutant enzyme H533E, pH and temperature not specified in the publication) [Jones 2017]; 0.28 s-1 for ATP (mutant enzyme H533E, pH and temperature not specified in the publication) [Jones 2017]; 1.2 s-1 for acetate (mutant enzyme H533Q, pH and temperature not specified in the publication) [Jones 2017]; 1.3 s-1 for CoA (mutant enzyme H533Q, pH and temperature not specified in the publication) [Jones 2017]; 1.4 s-1 for ADP (mutant enzyme H533N, pH and temperature not specified in the publication) [Jones 2017]; 1.4 s-1 for acetyl-CoA (mutant enzyme H533N, pH and temperature not specified in the publication) [Jones 2017]; 1.4 s-1 for ATP (mutant enzyme H533Q, pH and temperature not specified in the publication) [Jones 2017]; 1.5 s-1 for phosphate (mutant enzyme H533N, pH and temperature not specified in the publication) [Jones 2017]; 1.5 s-1 for acetate (mutant enzyme H533N, pH and temperature not specified in the publication) [Jones 2017]; 1.6 s-1 for acetyl-CoA (mutant enzyme H533D, pH and temperature not specified in the publication) [Jones 2017]; 1.7 s-1 for ADP (mutant enzyme H533D, pH and temperature not specified in the publication) [Jones 2017]; 1.7 s-1 for phosphate (mutant enzyme H533D, pH and temperature not specified in the publication) [Jones 2017]; 1.7 s-1 for acetyl-CoA (mutant enzyme H533Q, pH and temperature not specified in the publication) [Jones 2017]; 1.8 s-1 for phosphate (mutant enzyme H533Q, pH and temperature not specified in the publication) [Jones 2017]; 2 s-1 for ATP (mutant enzyme H533N, pH and temperature not specified in the publication) [Jones 2017]; 2 s-1 for CoA (mutant enzyme H533N, pH and temperature not specified in the publication) [Jones 2017]; 2.3 s-1 for phosphate (mutant enzyme H533A, pH and temperature not specified in the publication) [Jones 2017]; 2.4 s-1 for acetyl-CoA (mutant enzyme H533K, pH and temperature not specified in the publication) [Jones 2017]; 2.5 s-1 for ADP (mutant enzyme H533Q, pH and temperature not specified in the publication) [Jones 2017]; 2.7 s-1 for acetyl-CoA (mutant enzyme H533A, pH and temperature not specified in the publication) [Jones 2017]; 2.8 s-1 for ADP (mutant enzyme H533A, pH and temperature not specified in the publication) [Jones 2017]; 3.1 s-1 for phosphate (mutant enzyme H533K, pH and temperature not specified in the publication) [Jones 2017]
kcat in Entamoeba histolytica: 3.3 s-1 for ATP (mutant enzyme H533A, pH and temperature not specified in the publication) [Jones 2017]; 3.3 s-1 for acetate (mutant enzyme H533A, pH and temperature not specified in the publication) [Jones 2017]; 3.3 s-1 for ADP (mutant enzyme H533K, pH and temperature not specified in the publication) [Jones 2017]; 3.4 s-1 for acetate (mutant enzyme H533K, pH and temperature not specified in the publication) [Jones 2017]; 3.7 s-1 for ATP (mutant enzyme H533K, pH and temperature not specified in the publication) [Jones 2017]; 4.1 s-1 for CoA (mutant enzyme H533K, pH and temperature not specified in the publication) [Jones 2017]; 4.2 s-1 for CoA (mutant enzyme H533A, pH and temperature not specified in the publication) [Jones 2017]; 5.6 s-1 for acetate (mutant enzyme H533R, pH and temperature not specified in the publication) [Jones 2017]; 6.6 s-1 for ATP (mutant enzyme H533R, pH and temperature not specified in the publication) [Jones 2017]; 7 s-1 for CoA (mutant enzyme H533R, pH and temperature not specified in the publication) [Jones 2017]; 14 s-1 for phosphate (mutant enzyme H533R, pH and temperature not specified in the publication) [Jones 2017]; 18 s-1 for acetyl-CoA (mutant enzyme H533R, pH and temperature not specified in the publication) [Jones 2017]; 20 s-1 for ADP (mutant enzyme H533R, pH and temperature not specified in the publication) [Jones 2017]; 111 s-1 for acetyl-CoA (wild type enzyme, pH and temperature not specified in the publication) [Jones 2017]; 115 s-1 for phosphate (wild type enzyme, pH and temperature not specified in the publication) [Jones 2017]; 138 s-1 for ADP (wild type enzyme, pH and temperature not specified in the publication) [Jones 2017]; 233 s-1 for acetate (wild type enzyme, pH and temperature not specified in the publication) [Jones 2017]; 320 s-1 for ATP (wild type enzyme, pH and temperature not specified in the publication) [Jones 2017]; 328 s-1 for CoA (wild type enzyme, pH and temperature not specified in the publication) [Jones 2017]
kcat/KM in Entamoeba histolytica: 12 mM-1 s-1 for phosphate (at pH 6.0 and 37°C) [Pineda 2016b]; 12 mM-1 s-1 for phosphate (pH 7.0, 37°C, recombinant enzyme) [Pineda 2016b]; 17 mM-1 s-1 for ADP (at pH 6.0 and 37°C) [Pineda 2016b]; 17 mM-1 s-1 for ADP (pH 7.0, 37°C, recombinant enzyme) [Pineda 2016b]; 26 mM-1 s-1 for acetate (at pH 6.0 and 37°C) [Pineda 2016b]; 32 mM-1 s-1 for phosphate (at pH 7.0 and 37°C) [Pineda 2016b]; 58 mM-1 s-1 for acetate (at pH 7.0 and 37°C) [Pineda 2016b]; 58 mM-1 s-1 for acetate (pH 6.0, 37°C, recombinant enzyme) [Pineda 2016b]; 59 mM-1 s-1 for ATP (at pH 6.0 and 37°C) [Pineda 2016b]; 76 mM-1 s-1 for ADP (at pH 7.0 and 37°C) [Pineda 2016b]; 90 mM-1 s-1 for CoA (at pH 6.0 and 37°C) [Pineda 2016b]; 144 mM-1 s-1 for ATP (at pH 7.0 and 37°C) [Pineda 2016b]; 144 mM-1 s-1 for ATP (pH 6.0, 37°C, recombinant enzyme) [Pineda 2016b]; 213 mM-1 s-1 for CoA (at pH 7.0 and 37°C) [Pineda 2016b]; 213 mM-1 s-1 for CoA (pH 6.0, 37°C, recombinant enzyme) [Pineda 2016b]; 239 mM-1 s-1 for acetyl-CoA (at pH 6.0 and 37°C) [Pineda 2016b]; 239 mM-1 s-1 for acetyl-CoA (pH 7.0, 37°C, recombinant enzyme) [Pineda 2016b]; 458 mM-1 s-1 for acetyl-CoA (at pH 7.0 and 37°C) [Pineda 2016b]; 6.3 mM-1 s-1 for propionate (at pH 7.3 and 37°C) [Jones 2014]; 12 mM-1 s-1 for phosphate (with propionyl-CoA as cosubstrate, at pH 7.3 and 37°C) [Jones 2014]; 16 mM-1 s-1 for acetate (at pH 7.3 and 37°C) [Jones 2014]; 18 mM-1 s-1 for GTP (with acetate as cosubstrate, at pH 7.3 and 37°C) [Jones 2014]; 27 mM-1 s-1 for ATP (with acetate as cosubstrate, at pH 7.3 and 37°C) [Jones 2014]; 33 mM-1 s-1 for ATP (with propionate as cosubstrate, at pH 7.3 and 37°C) [Jones 2014]; 34 mM-1 s-1 for ADP (with propionyl-CoA as cosubstrate, at pH 7.3 and 37°C) [Jones 2014]; 65 mM-1 s-1 for phosphate (with acetyl-CoA as cosubstrate, at pH 7.3 and 37°C) [Jones 2014]; 89 mM-1 s-1 for ADP (with acetyl-CoA as cosubstrate, at pH 7.3 and 37°C) [Jones 2014]; 90 mM-1 s-1 for GDP (with acetyl-CoA as cosubstrate, at pH 7.3 and 37°C) [Jones 2014]; 160 mM-1 s-1 for CoA (with propionate as cosubstrate, at pH 7.3 and 37°C) [Jones 2014]; 650 mM-1 s-1 for propionyl-CoA (at pH 7.3 and 37°C) [Jones 2014]; 1100 mM-1 s-1 for CoA (with acetate as cosubstrate, at pH 7.3 and 37°C) [Jones 2014]; 2600 mM-1 s-1 for acetyl-CoA (at pH 7.3 and 37°C) [Jones 2014]; 0.06 mM-1 s-1 for acetyl-CoA (mutant enzyme H533D, pH and temperature not specified in the publication) [Jones 2017]; 0.07 mM-1 s-1 for ATP (mutant enzyme H533E, pH and temperature not specified in the publication) [Jones 2017]
kcat/KM in Entamoeba histolytica: 0.09 mM-1 s-1 for acetyl-CoA (mutant enzyme H533Q, pH and temperature not specified in the publication) [Jones 2017]; 0.2 mM-1 s-1 for ADP (mutant enzyme H533E, pH and temperature not specified in the publication) [Jones 2017]; 0.21 mM-1 s-1 for ATP (mutant enzyme H533D, pH and temperature not specified in the publication) [Jones 2017]; 0.26 mM-1 s-1 for ATP (mutant enzyme H533N, pH and temperature not specified in the publication) [Jones 2017]; 0.57 mM-1 s-1 for CoA (mutant enzyme H533Q, pH and temperature not specified in the publication) [Jones 2017]; 0.59 mM-1 s-1 for acetate (mutant enzyme H533D, pH and temperature not specified in the publication) [Jones 2017]; 0.67 mM-1 s-1 for acetate (mutant enzyme H533E, pH and temperature not specified in the publication) [Jones 2017]; 0.97 mM-1 s-1 for phosphate (mutant enzyme H533K, pH and temperature not specified in the publication) [Jones 2017]; 1.1 mM-1 s-1 for CoA (mutant enzyme H533E, pH and temperature not specified in the publication) [Jones 2017]; 1.3 mM-1 s-1 for phosphate (mutant enzyme H533E, pH and temperature not specified in the publication) [Jones 2017]; 1.6 mM-1 s-1 for ATP (mutant enzyme H533A, pH and temperature not specified in the publication) [Jones 2017]; 1.7 mM-1 s-1 for phosphate (mutant enzyme H533N, pH and temperature not specified in the publication) [Jones 2017]; 1.9 mM-1 s-1 for acetate (mutant enzyme H533N, pH and temperature not specified in the publication) [Jones 2017]; 1.9 mM-1 s-1 for ADP (mutant enzyme H533Q, pH and temperature not specified in the publication) [Jones 2017]; 2.1 mM-1 s-1 for phosphate (mutant enzyme H533Q, pH and temperature not specified in the publication) [Jones 2017]; 2.2 mM-1 s-1 for acetate (mutant enzyme H533Q, pH and temperature not specified in the publication) [Jones 2017]; 2.4 mM-1 s-1 for ATP (mutant enzyme H533K, pH and temperature not specified in the publication) [Jones 2017]; 2.5 mM-1 s-1 for ADP (mutant enzyme H533N, pH and temperature not specified in the publication) [Jones 2017]; 2.7 mM-1 s-1 for ATP (mutant enzyme H533R, pH and temperature not specified in the publication) [Jones 2017]; 2.9 mM-1 s-1 for ADP (mutant enzyme H533D, pH and temperature not specified in the publication) [Jones 2017]; 3.1 mM-1 s-1 for phosphate (mutant enzyme H533A, pH and temperature not specified in the publication) [Jones 2017]; 3.3 mM-1 s-1 for acetate (mutant enzyme H533R, pH and temperature not specified in the publication) [Jones 2017]
kcat/KM in Entamoeba histolytica: 3.4 mM-1 s-1 for ADP (mutant enzyme H533K, pH and temperature not specified in the publication) [Jones 2017]; 4.1 mM-1 s-1 for acetate (mutant enzyme H533K, pH and temperature not specified in the publication) [Jones 2017]; 4.8 mM-1 s-1 for acetate (mutant enzyme H533A, pH and temperature not specified in the publication) [Jones 2017]; 6.9 mM-1 s-1 for ADP (mutant enzyme H533A, pH and temperature not specified in the publication) [Jones 2017]; 7.3 mM-1 s-1 for phosphate (mutant enzyme H533D, pH and temperature not specified in the publication) [Jones 2017]; 10 mM-1 s-1 for acetyl-CoA (mutant enzyme H533E, pH and temperature not specified in the publication) [Jones 2017]; 16 mM-1 s-1 for acetate (wild type enzyme, pH and temperature not specified in the publication) [Jones 2017]; 23 mM-1 s-1 for CoA (mutant enzyme H533D, pH and temperature not specified in the publication) [Jones 2017]; 26 mM-1 s-1 for CoA (mutant enzyme H533N, pH and temperature not specified in the publication) [Jones 2017]; 27 mM-1 s-1 for ATP (wild type enzyme, pH and temperature not specified in the publication) [Jones 2017]; 32 mM-1 s-1 for ADP (mutant enzyme H533R, pH and temperature not specified in the publication) [Jones 2017]; 60 mM-1 s-1 for CoA (mutant enzyme H533A, pH and temperature not specified in the publication) [Jones 2017]; 65 mM-1 s-1 for phosphate (wild type enzyme, pH and temperature not specified in the publication) [Jones 2017]; 70 mM-1 s-1 for CoA (mutant enzyme H533R, pH and temperature not specified in the publication) [Jones 2017]; 79 mM-1 s-1 for acetyl-CoA (mutant enzyme H533K, pH and temperature not specified in the publication) [Jones 2017]; 89 mM-1 s-1 for ADP (wild type enzyme, pH and temperature not specified in the publication) [Jones 2017]; 92 mM-1 s-1 for acetyl-CoA (mutant enzyme H533N, pH and temperature not specified in the publication) [Jones 2017]; 95 mM-1 s-1 for phosphate (mutant enzyme H533R, pH and temperature not specified in the publication) [Jones 2017]; 116 mM-1 s-1 for ATP (mutant enzyme H533Q, pH and temperature not specified in the publication) [Jones 2017]; 266 mM-1 s-1 for acetyl-CoA (mutant enzyme H533A, pH and temperature not specified in the publication) [Jones 2017]; 287 mM-1 s-1 for CoA (mutant enzyme H533K, pH and temperature not specified in the publication) [Jones 2017]; 1100 mM-1 s-1 for CoA (wild type enzyme, pH and temperature not specified in the publication) [Jones 2017]; 1115 mM-1 s-1 for acetyl-CoA (mutant enzyme H533R, pH and temperature not specified in the publication) [Jones 2017]
kcat/KM in Entamoeba histolytica: 2600 mM-1 s-1 for acetyl-CoA (wild type enzyme, pH and temperature not specified in the publication) [Jones 2017]
Function in Entamoeba histolytica: malfunction (gradual ACS gene silencing (49-93%) significantly decreases the acetate flux without affecting the levels of glycolytic metabolites and ATP in trophozoites. Amoebae lacking ACS activity are unable to reestablish the acetyl-CoA/CoA ratio after an oxidative stress challenge) [Pineda 2016a, Pineda 2016b]; malfunction (amoebae lacking enzyme activity are unable to reestablish the acetyl-CoA/CoA ratio after an oxidative stress challenge) [Pineda 2016a, Pineda 2016b]; metabolism (the enzyme is related to the phosphate-dependent fermentative glycolysis in Entamoeba histolytica. The end-products of carbohydrate catabolism in the parasite are ethanol and acetate, produced by the bifunctional aldehyde-alcohol dehydrogenase (ADHE) and ACS, respectively, overview) [Pineda 2016a, Pineda 2016b]; metabolism (the main role of the enzyme in the parasite energy metabolism is to recycle CoA for glycolysis to proceed under aerobic conditions) [Pineda 2016a, Pineda 2016b]; evolution (the enzyme is a member of the NDP-forming acyl-CoA synthetase enzyme superfamily) [Jones 2017]; residue His252 is essential for enzymatic activity, substrate binding structure and mechanism, overview [Jones 2017]
Source tissue in Entamoeba histolytica: trophozoite [Pineda 2016a, Pineda 2016b]
Variants in Entamoeba histolytica: gradual ACS gene silencing (49-93%) significantly decreases the acetate flux without affecting the levels of glycolytic metabolites and ATP in trophozoites. Amoebae lacking ACS activity are unable to reestablish the acetyl-CoA/CoA ratio after an oxidative stress challenge [Pineda 2016a, Pineda 2016b]; D674A (site-directed mutagenesis, the mutation does not eliminate the ability of ACD to be phosphorylated from either direction, although phosphorylation by ATP is reduced) [Jones 2017]; D674A (the variant retains about 1% activity compared to wild type enzyme) [Jones 2017]; D674E (the variant retains about 45% activity compared to wild type enzyme) [Jones 2017]; D674N (the variant retains about 1% activity compared to wild type enzyme) [Jones 2017]; E213A (site-directed mutagenesis, the mutant variant is not phosphorylated by acetyl-CoA and phosphate) [Jones 2017]; E213A (the variant retains about 1% activity compared to wild type enzyme) [Jones 2017]; E213D (the variant retains about 1% activity compared to wild type enzyme) [Jones 2017]; E213Q (the variant retains about 1% activity compared to wild type enzyme) [Jones 2017]; E218A (site-directed mutagenesis, the mutant variant is not phosphorylated by acetyl-CoA and phosphate) [Jones 2017]; H252A (site-directed mutagenesis, alteration of His252 in EhACD effectively eliminate overall enzymatic activity as well as phosphorylation in either direction of the reaction) [Jones 2017]; H252A (the variant has no detectable activity in either direction of the reaction) [Jones 2017]; H533D (the variant retains about 3% activity compared to wild type enzyme) [Jones 2017]; H533E (the variant retains about 1% activity compared to wild type enzyme) [Jones 2017]; H533K (the variant retains about 10% activity compared to wild type enzyme) [Jones 2017]; H533N (the variant retains about 5% activity compared to wild type enzyme) [Jones 2017]; H533Q (the variant retains about 5% activity compared to wild type enzyme) [Jones 2017]; H533R (the variant retains about 10% activity compared to wild type enzyme) [Jones 2017]; H533R (the variant retains less than 25% activity compared to wild type enzyme) [Jones 2017]
Subunits in Entamoeba histolytica: homodimer (2 * 79000, SDS-PAGE) [Pineda 2016a, Pineda 2016b]; homodimer (2 * 78999, calculated from amino acid sequence) [Jones 2014]; ACD subunit structure , overview [Jones 2017]
Molecular weight in Entamoeba histolytica: 150000 Da (gel filtration) [Jones 2014]
pH optimum in Entamoeba histolytica: 6 (forward reaction) [Pineda 2016a, Pineda 2016b]; 7 (reverse reaction) [Pineda 2016a, Pineda 2016b]; 8 [Pineda 2016a, Pineda 2016b]
pH range in Entamoeba histolytica: 6-7 (at pH 6.0-7.0, the recombinant enzyme shows 1560% of the maximum activity) [Pineda 2016a, Pineda 2016b]
Temperature optimum in Entamoeba histolytica: 37 °C (assay at) [Pineda 2016a, Pineda 2016b]; 55 °C [Jones 2014]
Temperature range in Entamoeba histolytica: 37 °C (the enzyme exhibits 70% activity at 37°C) [Jones 2014]
Storage in Entamoeba histolytica: -20°C, 50% (v/v) glycerol, 4 weeks, no loss of activity [Pineda 2016a, Pineda 2016b]
Cloning in Entamoeba histolytica: recombinant overexpression of His-tagged enzyme in Escherichia coli strain BL21(DE3), quantitative RT-PCR enzyme expression analysis [Pineda 2016a, Pineda 2016b]; expressed in Escherichia coli Rosetta2(DE3)pLysS cells [Jones 2014]; expressed in Escherichia coli Rosetta2(DE3) pLysS cells [Jones 2017]
Purification in Entamoeba histolytica: Co2+ affinity column chromatography [Pineda 2016a, Pineda 2016b]; recombinant His-tagged enzyme from Escherichia coli strain BL21(DE3) by cobalt affinity chromatography [Pineda 2016a, Pineda 2016b]; HisTrap HP nickel affinity column chromatography, and Superdex 200 gel filtration [Jones 2014]; nickel affinity column chromatography [Jones 2017]
Names used in Entamoeba histolytica: Acetyl-CoA synthetase (ADP-forming) [Pineda 2016a, Pineda 2016b]; ACS [Pineda 2016a, Pineda 2016b]; ADP-forming acetyl-CoA synthetase [Pineda 2016a, Pineda 2016b, Jones 2017]; ACD [Jones 2014, Jones 2017]; acetate:CoA ligase [ADP-forming] [Jones 2014]; ADP-forming acetyl-coenzyme A synthetase [Jones 2014]; EhACD [Jones 2017]
kcat/KM Value [1/(mM*s)] in Entamoeba histolytica: 12 (pH 7.0, 37°C, recombinant enzyme) [Pineda 2016a]; 12 (at pH 6.0 and 37°C) [Pineda 2016a]; 17 (pH 7.0, 37°C, recombinant enzyme) [Pineda 2016a]; 17 (at pH 6.0 and 37°C) [Pineda 2016a]; 26 (at pH 6.0 and 37°C) [Pineda 2016a]; 32 (at pH 7.0 and 37°C) [Pineda 2016a]; 58 (pH 6.0, 37°C, recombinant enzyme) [Pineda 2016a]; 58 (at pH 7.0 and 37°C) [Pineda 2016a]; 59 (at pH 6.0 and 37°C) [Pineda 2016a]; 76 (at pH 7.0 and 37°C) [Pineda 2016a]; 90 (at pH 6.0 and 37°C) [Pineda 2016a]; 144 (pH 6.0, 37°C, recombinant enzyme) [Pineda 2016a]; 144 (at pH 7.0 and 37°C) [Pineda 2016a]; 213 (pH 6.0, 37°C, recombinant enzyme) [Pineda 2016a]; 213 (at pH 7.0 and 37°C) [Pineda 2016a]; 239 (pH 7.0, 37°C, recombinant enzyme) [Pineda 2016a]; 239 (at pH 6.0 and 37°C) [Pineda 2016a]; 458 (at pH 7.0 and 37°C) [Pineda 2016a]

References:
[Reeves 1977] Reeves, R.E.; Warren, L.G.; Susskind, B.; Lo, H.S. An energy-conserving pyruvate-to-acetate pathway in Entamoeba histolytica. Pyruvate synthase and a new acetate thiokinase (1977), J. Biol. Chem., 252, 726-731.
[Pineda 2016a] Pineda, E.; Vazquez, C.; Encalada, R.; Nozaki, T.; Sato, E.; Hanadate, Y.; Nequiz, M.; Olivos-Garcia, A.; Moreno-Sanchez, R.; Saavedra, E. Roles of acetyl-CoA synthetase (ADP-forming) and acetate kinase (PPi-forming) in ATP and PPi supply in Entamoeba histolytica (2016), Biochim. Biophys. Acta, 1860, 1163-1172.
[Pineda 2016b] Pineda, E.; Vazquez, C.; Encalada, R.; Nozaki, T.; Sato, E.; Hanadate, Y.; Nequiz, M.; Olivos-Garcia, A.; Moreno-Sanchez, R.; Saavedra, E. Roles of acetyl-CoA synthetase (ADP-forming) and acetate kinase (PPi-forming) in ATP and PPi supply in Entamoeba histolytica (2016), Biochim. Biophys. Acta, 1860, 1163-1172 .
[Jones 2014] Jones, C.P.; Ingram-Smith, C. Biochemical and kinetic characterization of the recombinant ADP-forming acetyl coenzyme A synthetase from the amitochondriate protozoan Entamoeba histolytica (2014), Eukaryot. Cell, 13, 1530-1537 .
[Jones 2017] Jones, C.; Khan, K.; Ingram-Smith, C. Investigating the mechanism of ADP-forming acetyl-CoA synthetase from the protozoan parasite Entamoeba histolytica (2017), FEBS Lett., 591, 603-612 .